Methylglyoxal Metabolism in Acetobacter pomorum
Subsystem of Ankrah2021 - Genome scale metabolic model of Drosophila gut microbe Acetobacter pomorum (BioModels MODEL2002040003), a genome-scale metabolic model of Acetobacter pomorum. It holds 3 reactions and 4 genes.

1. Aldose reductase (methylglyoxal), EC 1.1.1, 1.1.1.-
   H+ + Methylglyoxal + NADPH -> Acetol + NADP+  (cytoplasm)
   Genes: ApDm4_2593

2. Lactoylglutathione lyase, EC 4.4.1.5
   Reduced glutathione + Methylglyoxal -> (R)-S-Lactoylglutathione  (cytoplasm)
   Genes: ApDm4_1339 or ApDm4_2656

3. Hydroxyacylglutathione hydrolase, EC 3.1.2.6
   H2O + (R)-S-Lactoylglutathione -> Reduced glutathione + H+ + D-Lactate  (cytoplasm)
   Genes: ApDm4_2542

Genes: ApDm4_1339, ApDm4_2656, ApDm4_2542, ApDm4_2593